Relations of Homo sapiens TRA2A in Comparative Toxicogenomics Database, through Pathway Commons

TRA2A is affected by (-)-demecolcine [PMID 23649840]; 2,2',4,4'-Tetrabromodiphenyl ether [PMID 31675489]; 2,4,6-tribromophenol [PMID 31675489]; 2,4-dibromophenyl 2,4,6-tribromophenyl ether [PMID 31675489]; 3,3',5,5'-tetrabromobisphenol A [PMID 31675489]; 4-phenylbutyric acid [PMID 14583596]; Arsenic [PMID 16835338]; Arsenic Trioxide [PMID 15761015]; Delta(9)-tetrahydrocannabinol [PMID 16597638]; FR900359 [PMID 37730182]; N(alpha)-methyl-L-tryptophan [PMID 31054353]; N-methyl-4-phenylpyridinium [PMID 24810058]; N-nitrosodimethylamine [PMID 17547211]; Nicotine [PMID 16949557]; Selenium [PMID 17293063, 19244175]; Vincristine [PMID 23649840]; Vitamin E [PMID 19244175]; Zinc deficiency [PMID 16870260]; acrylamide [PMID 32763439]; aflatoxin B1 [PMID 27153756]; aristolochic acid A [PMID 33212167]; azathioprine [PMID 22623647]; benzo[a]pyrene diol epoxide I [PMID 19150397, 20382639]; bis(2-chloroethyl) sulfide [PMID 19845377]; bisphenol A [PMID 29275510, 31675489].
TRA2A is affected by bortezomib [PMID 20977926]; cadmium dichloride [PMID 26314618, 26472689]; cannabidiol [PMID 34122009]; cisplatin [PMID 21858171, 27392435]; coumarin [PMID 35688186]; crocidolite asbestos [PMID 29523930]; cyclosporin A [PMID 25562108]; decabromodiphenyl ether [PMID 31675489]; diazinon [PMID 22964155]; dicrotophos [PMID 28302478]; diethylstilbestrol [PMID 36621641]; ethanol [PMID 23378141]; folic acid [PMID 23378141]; formaldehyde [PMID 20655997]; graphene oxide [PMID 33219560]; ivermectin [PMID 32959892]; leflunomide [PMID 28988120]; levonorgestrel [PMID 19074003]; methylmercury chloride [PMID 23179753]; paracetamol [PMID 21420995, 33387578]; piroxicam [PMID 21858171]; progesterone [PMID 18070364]; quercetin [PMID 21632981]; rotenone [PMID 29955902]; sunitinib [PMID 31533062].
TRA2A is affected by testosterone [PMID 33359661]; testosterone enanthate [PMID 17440010]; testosterone undecanoate [PMID 19074003]; trichostatin A [PMID 26272509]; urethane [PMID 28818685]; valproic acid [PMID 23179753, 24383497, 25979313, 28001369, 29154799]; zinc dichloride [PMID 16870260].